A KEGG ortholog group

This ortholog is toxin YhaV.
KEGG ortholog K19155
Symbol: yhaV
EC: 3.1.-.-

## Genes in model organisms
  Escherichia coli K-12 MG1655: yhaV
  Synechocystis sp. PCC 6803: slr0725
